Caption: Catabolic pathway of ellagitannins and ellagic acid to urolithins. 5-OH, 4-OH, 3-OH, 2-OH, and 1-OH refer to the number of hydroxyl groups for each urolithin group—penta-, tetra-, tri-, di- and monohydroxy urolithins, respectively. The blue font refers to new urolithins generated by a bacterial 3-dehydroxylase. The purple and red circles designate the final urolithins produced in UM-A and UM-B, respectively. Uro-AR can be found in both metabotypes. Adapted from [].
Paper: Urolithin A in Health and Diseases: Prospects for Parkinson’s Disease Management. Olga Wojciechowska, et al. Antioxidants (Basel). 2023 Jul;12(7):1479. PMC10376282, F1
Pathway figure: Urolithin A in Health and Diseases: Prospects for Parkinson’s Disease Management
